Organism: Mus musculus

Receptors in cell-cell communication lists:
1. Gria1 (Glutamate receptor 1): listed by MEBOCOST; metabolite receptor; PMID 7957959, 20579352
2. Gria2 (Glutamate receptor 2): listed by MEBOCOST; metabolite receptor; PMID 30695556, 19166514, 26047211, 25411160
3. Gria3 (Glutamate receptor 3): listed by MEBOCOST; metabolite receptor; PMID 30029590, 32839935
4. Gria4 (Glutamate receptor 4): listed by MEBOCOST; metabolite receptor; PMID 30029590, 28646511
5. Grid1 (Glutamate receptor ionotropic, delta-1): listed by MEBOCOST; metabolite receptor; PMID 32109663
6. Grid2 (Glutamate receptor ionotropic, delta-2): listed by MEBOCOST; metabolite receptor; PMID 11568633
7. Grik1 (Glutamate receptor ionotropic, kainate 1): listed by MEBOCOST; metabolite receptor
8. Grik2 (Glutamate receptor ionotropic, kainate 2): listed by MEBOCOST; metabolite receptor; PMID 30695556
9. Grik3 (Glutamate receptor ionotropic, kainate 3): listed by MEBOCOST; metabolite receptor
10. Grik4 (Glutamate receptor ionotropic, kainate 4): listed by MEBOCOST; metabolite receptor; PMID 30029590
11. Grik5 (Glutamate receptor ionotropic, kainate 5): listed by MEBOCOST; metabolite receptor
12. Grin1 (Glutamate receptor ionotropic, NMDA 1): listed by MEBOCOST; metabolite receptor
13. Grin2a (Glutamate receptor ionotropic, NMDA 2A): listed by MEBOCOST; metabolite receptor
14. Grin2b (Glutamate receptor ionotropic, NMDA 2B): listed by MEBOCOST; metabolite receptor
15. Grin2c (Glutamate receptor ionotropic, NMDA 2C): listed by MEBOCOST; metabolite receptor
16. Grin2d (Glutamate receptor ionotropic, NMDA 2D): listed by MEBOCOST; metabolite receptor
17. Grin3a (Glutamate receptor ionotropic, NMDA 3A): listed by MEBOCOST; metabolite receptor; PMID 30029590
18. Grin3b (Glutamate receptor ionotropic, NMDA 3B): listed by MEBOCOST; metabolite receptor
19. Grm1 (Metabotropic glutamate receptor 1): listed by MEBOCOST; metabolite receptor; PMID 7957959, 22892214, 33145952
20. Grm2 (Metabotropic glutamate receptor 2): listed by MEBOCOST; metabolite receptor; PMID 30695556, 25411160, 29113156
21. Grm3 (Metabotropic glutamate receptor 3): listed by MEBOCOST; metabolite receptor; PMID 32839935
22. Grm4 (Metabotropic glutamate receptor 4): listed by MEBOCOST; metabolite receptor; PMID 28646511
23. Grm5 (Metabotropic glutamate receptor 5): listed by MEBOCOST; metabolite receptor; PMID 33053940, 30695556
24. Grm6 (Metabotropic glutamate receptor 6): listed by MEBOCOST; metabolite receptor
25. Grm7 (Metabotropic glutamate receptor 7): listed by MEBOCOST; metabolite receptor; PMID 22138407
26. Grm8 (Metabotropic glutamate receptor 8): listed by MEBOCOST; metabolite receptor; PMID 26537360, 24392270
27. Slc1a5 (Neutral amino acid transporter B(0)): listed by MEBOCOST; metabolite transporter; PMID 29208682
28. Trpv1 (Transient receptor potential cation channel subfamily V member 1): listed by MEBOCOST; metabolite receptor; channel; PMID 23108547, 27157265, 20219639, 21957263, 22394688, 23562495

Ligand: L-Glutamic acid